Relations of Homo sapiens TM4SF18 in Comparative Toxicogenomics Database, through Pathway Commons
This database curates links between chemicals and genes. Its gene-to-gene pairs are inferred by rule, often only because both genes are linked to the same chemical, so the cited papers may not show a direct effect.

TM4SF18 has its expression controlled by NOG [PMID 27188386].
TM4SF18 is affected by 17beta-hydroxy-5alpha-androstan-3-one [PMID 29581250]; 5-aza-2'-deoxycytidine [PMID 23300844]; CGP 52608 [PMID 28238834]; N(alpha)-methyl-L-tryptophan [PMID 31054353]; Resveratrol [PMID 23557933]; S-(1,2-dichlorovinyl)-L-cysteine [PMID 35811015]; aflatoxin B1 [PMID 27153756]; aristolochic acid A [PMID 33212167]; benzo[a]pyrene [PMID 27901495]; butanal [PMID 26079696]; cisplatin [PMID 23300844]; cyclosporin A [PMID 19159671]; dorsomorphin [PMID 27188386]; ethylparaben [PMID 37690743]; lipopolysaccharide [PMID 35811015]; mercury dibromide [PMID 27188386]; methylparaben [PMID 31745603]; nickel atom [PMID 25583101]; paracetamol [PMID 21420995]; pentanal [PMID 26079696]; phenylmercury acetate [PMID 26272509, 27188386]; temozolomide [PMID 31758290]; valproic acid [PMID 23179753, 25979313].
TM4SF18 is in a complex with RORA.